Prucalopride Action Pathway (SMP0127044, PW128663)

Organism: Homo sapiens
Category: Metabolite Pathway / Drug Action

Summary:
Prucalopride acts as a selective stimulator of the 5-HT4 receptors while having no interaction with hERG channel or 5-HT1 receptors which reduces significantly the cardiovascular risk found in other similar drugs. 5-HT4 receptors can be found throughout the gastrointestinal tract primarily in smooth muscle cells, enterochromaffin cells, and myenteric plexus. Its activation produces the release of acetylcholine which is the major excitatory neurotransmitter in the GI tract. Hence, prucalopride stimulates motility by interacting specifically with 5-HT4 receptors in the GI tract which causes a release of acetylcholine and further contraction of the muscle layer of the colon and relaxation of the circular muscle layer leading to the propulsion of luminal content. Prucalopride is indicated for the treatment of chronic idiopathic constipation (CIC) in adults.

Proteins:
Myosin light chain kinase, smooth muscle (MYLK, Q15746); Guanine nucleotide-binding protein G(s) subunit alpha isoforms short (GNAS, P63092); 5-hydroxytryptamine receptor 4 (HTR4, Q13639); Myosin light chain 3 (MYL3, P08590); Voltage-dependent L-type calcium channel subunit beta-1 (CACNB1, Q02641); Voltage-dependent L-type calcium channel subunit alpha-1C (CACNA1C, Q13936); Intermediate conductance calcium-activated potassium channel protein 4 (KCNN4, O15554); Adenylate cyclase type 5 (ADCY5, O95622); Voltage-dependent calcium channel subunit alpha-2/delta-1 (CACNA2D1, P54289); Calmodulin; Kinase

Genes in the diagram:
PRKAR1A, PRKAR2A, PPP1CB, CALM1

Compounds and other labels in the diagram:
Activation; Calcium; Guanosine diphosphate; Guanosine triphosphate adenosine; Magnesium; Manganese; Phosphate; Potassium; Protein; Pyrophosphate; Triphosphate

References:
PMID 29126136, PMID 30725931, PMID 3417683, PMID 3357795, PMID 2789520, PMID 10198165, PMID 8575746, PMID 9160829, PMID 6385987, PMID 7925473, PMID 12508121, PMID 2843813, PMID 14702039